A drug

Properties
- Formula: CH2AlO5. Na
- Exact mass: 143.9615
- Mol weight: 143.99

Efficacy
- Antacid

Class
- Gastrointestinal agent
- DG01975  Agents for peptic ulcer
- DG01954  Antacid
- DG01680  Aluminum compounds antacid

The drug described above: Dihydroxyaluminum sodium carbonate (USP)
KEGG drug D03827
Also called: Rolaids (TN)

Classification
- Anatomical Therapeutic Chemical (ATC) classification > A ALIMENTARY TRACT AND METABOLISM > A02 DRUGS FOR ACID RELATED DISORDERS > A02A ANTACIDS > A02AB Aluminium compounds > A02AB04 Dihydroxialumini sodium carbonate
- Drug groups > Gastrointestinal agent > DG01975  Agents for peptic ulcer > DG01954  Antacid > DG01680  Aluminum compounds antacid

Comment
- ATC code: A02AB04

Cross-references
- CAS: 12011-77-7
- PubChem: 17397913
